Ticrynafen
organism not stated, Comparative Toxicogenomics Database, MeSH D013989

Interactions in context:
- CYP2C9 protein results in increased metabolism of Ticrynafen (PMID 22329513)
- CYP2C9 protein results in increased oxidation of Ticrynafen analog (PMID 22329513)
- Ticrynafen metabolite binds to and results in decreased activity of CYP2C9 protein (PMID 22329513)
